ModelSEED biochemistry: compounds

(1beta,14alpha)-1-hydroxy-14-methyl-13-vinylpodocarp-12-ene-3,11-dione (cpd31590): formula C20H28O3, charge 0, mass 316.439; SMILES C=CC1=CC(=O)[C@@H]2C(CC[C@@H]3C(C)(C)C(=O)C[C@H](O)[C@@]23C)[C@@H]1C; InChIKey MMRGGLJWHXYKLZ-PPVOGWIWSA-N; MetaCyc CPD-16674
cyclo(Glu-Glu) (cpd31591): formula C10H12N2O6, charge -2, mass 256.215; SMILES O=C([O-])CC[C@@H]1NC(=O)[C@H](CCC(=O)[O-])NC1=O; InChIKey NDCKGUDRHBPJAQ-WDSKDSINSA-L; synonyms cyclo(L-glutamyl-L-glutamyl); MetaCyc CPD-20370
7-hydroxy-8-[(2S,3R,4S,5S,6R)-3,4,5-trihydroxy-6-(hydroxymethyl)oxan-2-yl]oxychromen-2-one (cpd31592): formula C15H16O9, charge 0, mass 340.286; SMILES O=c1ccc2ccc(O)c(O[C@@H]3O[C@H](CO)[C@@H](O)[C@H](O)[C@H]3O)c2o1; InChIKey MMPBHSBVPREJQC-GCJOFGIHSA-N; synonyms daphnetin-8-glucoside; MetaCyc CPD-14428; reaction: D-Glucose + Daphnetin => H2O + 7-hydroxy-8-[(2S,3R,4S,5S,6R)-3,4,5-trihydroxy-6-(hydroxymethyl)oxan-2-yl]oxychromen-2-one (rxn42931)
phosphatidylethanolamine (1-myristoyl, 2-cis-9,10-methylene hexadecanoyl) (cpd31593): formula C36H70NO8P, charge 0, mass 675.925; SMILES CCCCCCCCCCCCCC(=O)OC[C@H](COP(=O)([O-])OCC[NH3+])OC(=O)CCCCCCCC1CC1CCCCCC; InChIKey XZKIADFNBVEUKL-NGYOKKRJSA-N; MetaCyc CPD-18404
validienamycin (cpd31594): formula C20H33NO13, charge 0, mass 495.48; SMILES OCC1=C[C@H](N[C@H]2C=C(CO)[C@@H](O)[C@H](O[C@@H]3O[C@H](CO)[C@@H](O)[C@H](O)[C@H]3O)[C@H]2O)[C@H](O)[C@@H](O)[C@@H]1O; InChIKey BQUDPJQDCONIAM-BODIBILESA-N; MetaCyc CPD-18792; reaction: UDP-glucose + 1,1'-bis-valienamine <=> UDP + H+ + validienamycin (rxn43326)
1-butene (cpd31595): formula C4H8, charge 0, mass 56.107; SMILES C=CCC; InChIKey VXNZUUAINFGPBY-UHFFFAOYSA-N; synonyms but-1-ene; MetaCyc CPD-19063; reaction: NADH + O2 + H+ + 1-butene => H2O + NAD + 1,2-Epoxybutane (rxn46316)
(+)-eremophilene (cpd31596): formula C15H24, charge 0, mass 204.355; SMILES C=C(C)[C@H]1CCC2=CCC[C@@H](C)[C@]2(C)C1; InChIKey QEBNYNLSCGVZOH-IPYPFGDCSA-N; synonyms (3S,4aS,5R)-4a,5-dimethyl-3-(prop-1-en-2-yl)-1,2,3,4,4a,5,6,7-octahydronaphthalene; MetaCyc CPD-20084; ChEBI 137562; reaction: Farnesyldiphosphate => PPi + (+)-eremophilene (rxn45903)
cyclobutanone (cpd31597): formula C4H6O, charge 0, mass 70.091; SMILES O=C1CCC1; InChIKey SHQSVMDWKBRBGB-UHFFFAOYSA-N; MetaCyc CPD-18987
11-hydroxydodecanoyl-CoA (cpd31599): formula C33H54N7O18P3S, charge -4, mass 961.807; SMILES CC(O)CCCCCCCCCC(=O)SCCNC(=O)CCNC(=O)[C@H](O)C(C)(C)COP(=O)([O-])OP(=O)([O-])OC[C@H]1O[C@@H](n2cnc3c(N)ncnc32)[C@H](O)[C@@H]1OP(=O)([O-])[O-]; InChIKey LIXAVWPCNSUWJN-XIRPNGCASA-J; synonyms 11-hydroxylauroyl-CoA; MetaCyc CPD-17620
drimendiol (cpd31601): formula C15H26O2, charge 0, mass 238.369; SMILES CC1(C)CCC[C@@]2(C)C1CC=C(CO)[C@@H]2CO; InChIKey KUTDAKOPPDXZDV-RMTCENKZSA-N; MetaCyc CPD-20471; reaction: O2 + Drimenol + Reduced flavin <=> H2O + H+ + Flavin + drimendiol (rxn47051)
13-hydroxynorjavanicin (cpd31603): formula C14H11O7, charge -1, mass 291.237; SMILES COc1cc(O)c2c(c1O)C(=O)[C-](CC(C)=O)C(=O)C2=O; InChIKey WZMHGTDWYWJSFN-UHFFFAOYSA-N; MetaCyc CPD-18192
3-bromo-5-(3,5-dibromo-2-hydroxyphenoxy)benzene-1,2-diol (cpd31605): formula C12H6Br3O4, charge -1, mass 454.897; SMILES [O-]c1c(Br)cc(Br)cc1Oc1cc(O)c(O)c(Br)c1; InChIKey CRSLSKBTGDMSFL-UHFFFAOYSA-M; MetaCyc CPD-20598; reaction: O2 + 2 H+ + 4 Reduced-ferredoxins + 2 3,5-dibromobenzene-1,2-diol <=> 2 H2O + HBr + 4 Oxidized-ferredoxins + 3-bromo-5-(3,5-dibromo-2-hydroxyphenoxy)benzene-1,2-diol (rxn41808)
(2R,5S)-2,5-diaminohexanoate (cpd31606): formula C6H15N2O2, charge 1, mass 147.197; SMILES C[C@H]([NH3+])CC[C@@H]([NH3+])C(=O)[O-]; InChIKey CEVCRLBFUJAKOG-CRCLSJGQSA-O; synonyms (2R,5S)-2,5-bis(azaniumyl)hexanoate; (2R,5S)-2,5-diaminohexanoic acid cation; MetaCyc CPD-20118; ChEBI 137487; reaction: D-Lysine <=> (2R,5S)-2,5-diaminohexanoate (rxn46829)
1-lyso-2-C16:0-alpha,omega-dicaboxyl-phosphatidic acid (cpd31607): formula C19H34O9P, charge -3, mass 437.446; SMILES O=C([O-])CCCCCCCCCCCCCCC(=O)O[C@H](CO)COP(=O)([O-])[O-]; InChIKey HTUVNKNXUCIHRU-QGZVFWFLSA-K; synonyms 2-C16:0-DCA-LPA; 2-C16:0-alpha,omega-dicaboxyl-lysophosphatidic acid; 2-alpha,omega-hexadecanedioyl-glycerol-3-phosphate; 2-alpha,omega-hexadecanedioyl-lysophosphatidic acid; sn-2-C16:0-DCA-LPA; MetaCyc CPD-14777; reaction: Glycerol-3-phosphate + 16-carboxy-hexadecanoyl-CoA <=> CoA + 1-lyso-2-C16:0-alpha,omega-dicaboxyl-phosphatidic acid (rxn47400)
3-acetamido-3,6-dideoxy-alpha-D-glucopyranose (cpd31610): formula C8H15NO5, charge 0, mass 205.21; SMILES CC(=O)N[C@@H]1[C@@H](O)[C@@H](O)O[C@H](C)[C@H]1O; InChIKey RYBXQOZDCIIAKT-BIAPBZAGSA-N; synonyms 3-acetamido-3,6-dideoxy-alpha-D-glucose; MetaCyc CPD-15599
2-aminophenoxazin-3-one-8-aldehyde (cpd31611): formula C13H8N2O3, charge 0, mass 240.218; SMILES Nc1cc2nc3cc(C=O)ccc3oc-2cc1=O; InChIKey VMTCEWVUYUBGJL-UHFFFAOYSA-N; synonyms APOAL; MetaCyc CPD-14879
7,8-dihydroxanthopterin (cpd31612): formula C6H7N5O2, charge 0, mass 181.154; SMILES Nc1nc2c(c(=O)[nH]1)NC(=O)CN2; InChIKey JLRDKNBQJOODBP-UHFFFAOYSA-N; MetaCyc CPD-17712; reaction: O2 + Dihydroneopterin => Formate + H+ + Glycolaldehyde + 7,8-dihydroxanthopterin (rxn46886)
3-methylcrotonylglycine (cpd31613): formula C7H10NO3, charge -1, mass 156.161; SMILES CC(C)CC(=O)N=CC(=O)[O-]; InChIKey MMQBFPLZDJCLTI-UHFFFAOYSA-M; synonyms beta-methylcrotonylglycine; MetaCyc CPD66-102
urolithin A 3-O-glucuronide (cpd31614): formula C19H15O10, charge -1, mass 403.321; SMILES O=C([O-])[C@H]1O[C@@H](Oc2ccc3c(c2)oc(=O)c2cc(O)ccc23)[C@H](O)[C@@H](O)[C@@H]1O; InChIKey KXBXNRJGUDTJQS-KSPMYQCISA-M; MetaCyc CPD-20706; reaction: UDPglucuronate + 3,8-dihydroxy-urolithin => UDP + H+ + urolithin A 3-O-glucuronide (rxn46802)
sucrose 2-acetyl-3-decanoyl-3'-isovalerate (cpd31615): formula C29H50O14, charge 0, mass 622.706; SMILES CCCCCCCCCC(=O)O[C@H]1[C@H](O)[C@@H](CO)O[C@H](O[C@]2(CO)O[C@H](CO)[C@@H](O)[C@@H]2OC(=O)CC(C)C)[C@@H]1OC(C)=O; InChIKey JDFJYVWAJAEYPY-UQWQZHISSA-N; synonyms 2-acetyl-3-decanoyl-3'-isovaleroyl-sucrose; sucrose 2-acetyl-3-decanoyl-3'-isovaleric acid; MetaCyc CPD-19618
3-(carboxymethylaminomethyl)-4-hydroxybenzoate (cpd31616): formula C10H10NO5, charge -1, mass 224.193; SMILES O=C([O-])C[NH2+]Cc1cc(C(=O)[O-])ccc1O; InChIKey ZASGCNOMAYYQIX-UHFFFAOYSA-M; synonyms 3-(carboxymethylaminomethyl)-4-hydroxybenzoic acid; MetaCyc CPD-14463
A-90289 B (cpd31617): formula C51H81N5O25S, charge -2, mass 1197.287; SMILES CCCCCCCCCCCC(CC(=O)O[C@H]1CN(C)C(C(OC2OC(C[NH3+])[C@@H](O)[C@H]2O)C2OC([c-]3ncc(=O)[nH]c3=O)[C@H](OS(=O)(=O)[O-])[C@@H]2O)C(=O)N(C)[C@@H]1C(=O)[O-])OC(=O)CC(C)CC(=O)O[C@@H]1OC(C)C(OC)[C@@H](OC)[C@H]1OC; InChIKey VEPHZQFQNJQYNX-RYEZYMTFSA-M; MetaCyc CPD-15248
Calcium 4-(1-oxidopropylidene)-3,5-dioxocyclohexanecarboxylate (cpd31622): formula C10H10O5, charge -2, mass 210.186; SMILES CCC([O-])=c1c(O)cc(=C([O-])O)cc1O; InChIKey VEJCRVPJPVFDJO-UHFFFAOYSA-L; synonyms prohexadione-ca; prohexadione-calcium; MetaCyc CPD-15293
CD15 epitope (cpd31623): formula C20H35NO15, charge 0, mass 529.494; SMILES CC(=O)N[C@H]1C(O)O[C@H](CO)[C@@H](O[C@@H]2O[C@H](CO)[C@H](O)[C@H](O)[C@H]2O)[C@@H]1O[C@@H]1O[C@@H](C)[C@@H](O)[C@@H](O)[C@@H]1O; InChIKey HBBOZFUQJDYASD-QGTNPELVSA-N; synonyms 3-FL; 3-Fucosyllactosamine; 6-deoxy-alpha-L-galactopyranosyl-(1->3)-[beta-D-galactopyranosyl-(1->4)]-2-acetamido-2-deoxy-D-glucopyranose; Galbeta1-4(Fucalpha1-3)GlcNAc; Le(x); Lex epitope; Lewis x antigen; Lewis x epitope; MetaCyc CPD-16475; ChEBI 62287; reaction: N-Acetyllactosamine + GDP-beta-L-fucose <=> GDP + H+ + CD15 epitope (rxn55339)
7,3'-dimethylquercetin (cpd31625): formula C17H13O7, charge -1, mass 330.293; SMILES COc1cc(O)c2c(=O)c([O-])c(-c3ccc(O)c(OC)c3)oc2c1; InChIKey MYMGKIQXYXSRIJ-UHFFFAOYSA-M; synonyms quercetin 7,3'-dimethyl ether; MetaCyc CPD-14947; reaction: S-Adenosyl-L-methionine + Rhamnetin <=> S-Adenosyl-homocysteine + H+ + 7,3'-dimethylquercetin (rxn46538)
dehydroarmillyorsellinate (cpd31626): formula C23H28O5, charge 0, mass 384.471; SMILES Cc1cc(O)cc(O)c1C(=O)O[C@@H]1C[C@@]2(C)C1=C(C=O)C[C@@H]1CC(C)(C)C[C@@H]12; InChIKey YKJKVMVWEPRNEG-APQAJVFDSA-N; MetaCyc CPD-20187
2,5,7,8-tetrahydroxynaphthalene-1,4-dione (cpd31628): formula C10H5O6, charge -1, mass 221.146; SMILES O=C1[CH-]C(=O)c2c(O)cc(O)c(O)c2C1=O; InChIKey JTVBBXPCLHWARM-UHFFFAOYSA-N; synonyms 2,5,7,8-tetrahydroxynaphthoquinone; 2,7-dihydroxynaphthazarin; mompain; MetaCyc CPD-16816; reaction: NADH + O2 + H+ + Flaviolin => H2O + NAD + 2,5,7,8-tetrahydroxynaphthalene-1,4-dione (rxn44328)
6-phospho-beta-D-glucosyl-(1,4)-alpha-D-glucose (cpd31631): formula C12H21O14P, charge -2, mass 420.263; SMILES O=P([O-])([O-])OC[C@H]1O[C@@H](O[C@H]2[C@H](O)[C@@H](O)[C@@H](O)O[C@@H]2CO)[C@H](O)[C@@H](O)[C@@H]1O; InChIKey ITPHOIFCAFNCLL-MFRLZQSSSA-L; synonyms alpha-D-cellobiose 6'-phosphate; alpha-D-cellobiose-6'-p; MetaCyc CPD-16157; reaction: H+ [inside] + alpha-Cellobiose [outside] + PTSH-PHOSPHORYLATED [inside] <=> Protein-Histidines [inside] + 6-phospho-beta-D-glucosyl-(1,4)-alpha-D-glucose [inside] (rxn47010)
2,3-O-diphytanyl-sn-glycero-1-phospho-myo-inositol (cpd31636): formula C49H98O11P, charge -1, mass 894.28; SMILES CC(C)CCC[C@@H](C)CCC[C@@H](C)CCC[C@@H](C)CCOC[C@@H](COP(=O)([O-])O[C@@H]1[C@H](O)[C@H](O)[C@@H](O)[C@H](O)[C@H]1O)OCC[C@H](C)CCC[C@H](C)CCC[C@H](C)CCCC(C)C; InChIKey JTCUWWRWFRHYJL-OFPJJYCCSA-M; synonyms 2,3-bis-O-phytanyl-sn-glycero-1-phospho-1'-myo-inositol; saturated archaetidylinositol; MetaCyc CPD-15256; reaction: H2O + 1-saturated archaetidyl-1D-myo-inositol 3-phosphate => Phosphate + 2,3-O-diphytanyl-sn-glycero-1-phospho-myo-inositol (rxn47256)
streptolidigin (cpd31637): formula C32H43N2O9, charge -1, mass 600.708; SMILES CNC(=O)[C@@H](C)C1C(=O)/C(=C([O-])/C=C/C(C)=C/[C@@H](C)[C@H]2OC3(C)OC(C=C[C@@]34CO4)[C@@H]2C)C(=O)N1C1CC[C@H](O)[C@H](C)O1; InChIKey KVTPRMVXYZKLIG-JRVYQZSFSA-M; MetaCyc CPD-18222
alpha-D-altropyranose (cpd31638): formula C6H12O6, charge 0, mass 180.157; SMILES OC[C@H]1O[C@H](O)[C@@H](O)[C@H](O)[C@@H]1O; InChIKey WQZGKKKJIJFFOK-TVIMKVIFSA-N; synonyms alpha-D-altrose; MetaCyc CPD-15762
2-hydroxy-4-oxobutanoate (cpd31639): formula C4H5O4, charge -1, mass 117.081; SMILES O=CCC(O)C(=O)[O-]; InChIKey XJFSDAQUZXSRMY-UHFFFAOYSA-M; synonyms 2-hydroxy-4-oxobutanoic acid; MetaCyc CPD-20942; reaction: 2-Oxoglutarate + 2-hydroxy-4-amino butylate <=> L-Glutamate + 2-hydroxy-4-oxobutanoate (rxn47870)
6-chloro-4-methylsulfanyl-2-phenylpyrimidine (cpd31641): formula C11H9ClN2S, charge 0, mass 236.718; SMILES CSc1cc(Cl)nc(-c2ccccc2)n1; InChIKey JEMFUXQHRAOPEO-UHFFFAOYSA-N; MetaCyc CPD-21177
3-aminobenzoate (cpd31643): formula C7H6NO2, charge -1, mass 136.13; SMILES Nc1cccc(C(=O)[O-])c1; InChIKey XFDUHJPVQKIXHO-UHFFFAOYSA-M; synonyms 3-aminobenzoic acid; m-aminobenzoic acid; m-carboxyaniline; MetaCyc CPD-14885
alpha-D-Man-(1->3)-alpha-D-Man-(1->3)-alpha-D-Man-(1->2)-alpha-D-Man (cpd31649): formula C24H42O21, charge 0, mass 666.583; SMILES OC[C@H]1O[C@H](O[C@@H]2[C@H](O)[C@@H](O[C@@H]3[C@H](O)[C@@H](O[C@H]4[C@@H](O)[C@H](O)[C@@H](CO)O[C@@H]4O)O[C@H](CO)[C@H]3O)O[C@H](CO)[C@H]2O)[C@@H](O)[C@@H](O)[C@@H]1O; InChIKey GAGYQPUBVRKAAU-YCPSAUHXSA-N; synonyms Escherichia coli serotype O:9a O antigen repeat unit; MetaCyc CPD-20079
5-methoxycarbonylmethyl-2'-O-methyluridine (cpd31651): formula C13H18N2O8, charge 0, mass 330.294; SMILES COC(=O)Cc1cn([C@@H]2O[C@H](CO)[C@@H](O)[C@H]2OC)c(=O)[nH]c1=O; InChIKey XOTXNXXJZCFUOA-UGKPPGOTSA-N; synonyms mcm5Um; MetaCyc CPD-19981
beta-L-sorbopyranose 1-phosphate (cpd31655): formula C6H11O9P, charge -2, mass 258.121; SMILES O=P([O-])([O-])OC[C@]1(O)OC[C@H](O)[C@@H](O)[C@@H]1O; InChIKey HXRNACQBNUPKDX-FSIIMWSLSA-L; MetaCyc CPD-16161; reaction: H+ [inside] + PTSH-PHOSPHORYLATED [inside] + beta-L-sorbopyranose [outside] <=> Protein-Histidines [inside] + beta-L-sorbopyranose 1-phosphate [inside] (rxn42551)